One subsystem of Koduru2022 - Lactococcus lactis subsp. cremoris NZ9000 (BioModels MODEL2210190009), a genome-scale metabolic model of Lactococcus cremoris subsp. cremoris NZ9000: 45 reactions and 50 genes.

- H + Nicotinamide adenine dinucleotide reduced + Phenylacetaldehyde ⇌ Nicotinamide adenine dinucleotide + Phenylethyl_alcohol in the cytoplasm. aryl alcohol dehydrogenase (EC 1.1.1.90), encoded by COBRAProtein5.
- ADPribose + H2O → AMP + 2 H + alpha D Ribose 5 phosphate in the cytoplasm. ADPribose diphosphatase (EC 3.6.1.13), encoded by COBRAProtein44 or COBRAProtein45.
- alpha D Ribose 5 phosphate + Uracil → H2O + Pseudouridine 5 phosphate in the cytoplasm. pseudouridylate synthase (EC 4.2.1.70), encoded by COBRAProtein484 or COBRAProtein487 or COBRAProtein483 or COBRAProtein488 or COBRAProtein489 or COBRAProtein486 or COBRAProtein485.
- D_Glyceraldehyde + H + Nicotinamide adenine dinucleotide reduced ⇌ Glycerol + Nicotinamide adenine dinucleotide in the cytoplasm. alcohol dehydrogenase glycerol (EC 1.1.1.1), encoded by COBRAProtein71.
- L Asparaginyl tRNA Asn + H2O → L_Asparagine + 2 H + tRNA Asp in the cytoplasm. Asparaginyl-tRNA hydrolase (EC 3.1.1.29), encoded by COBRAProtein98.
- Coproporphyrinogen_III + 2 H + O2 → 2 CO2 + 2 H2O + Protoporphyrinogen_IX in the cytoplasm. coproporphyrinogen oxidase (EC 1.3.3.3), encoded by COBRAProtein141.
- D-Alanine + ATP + poly(ribitol phosphate) ⇌ O-D-alanyl-poly(ribitol phosphate) + AMP + Diphosphate in the cytoplasm. D-Alanine:poly(ribitol phosphate) ligase (AMP-forming) (EC 6.1.1.13), encoded by COBRAProtein143 and COBRAProtein144.
- 2 Dehydro 3 deoxy D gluconate 6 phosphate → Glyceraldehyde 3 phosphate + Pyruvate in the cytoplasm. 2 dehydro 3 deoxy phosphogluconate aldolase (EC 4.1.2.14), encoded by COBRAProtein211.
- H + Nicotinamide adenine dinucleotide phosphate reduced + L_Ornithine + Pyruvate ⇌ N5 L 1 carboxyethyl L ornithine + H2O + Nicotinamide adenine dinucleotide phosphate in the cytoplasm. N5 carboxyethyl ornithine synthase (EC 1.5.1.24), encoded by COBRAProtein120 or COBRAProtein121.
- Acetyl_CoA + N_Hydroxyarylamine → N_Acetoxyarylamine + Coenzyme_A in the cytoplasm. N hydroxyarylamine O acetyltransferase (EC 2.3.1.118), encoded by COBRAProtein304.
- Acetyl_CoA + Glufosinate ⇌ Coenzyme_A + N-acetylphosphinothricin in the cytoplasm. acetyl-CoA:phosphinothricin N-acetyltransferase (EC 2.3.1.183), encoded by COBRAProtein405.
- CO2 + H2O ⇌ H + Bicarbonate in the cytoplasm. carbonate dehydratase HCO3 equilibration reaction (EC 4.2.1.1), no gene assigned.
- H2O + 1D-myo-Inositol 1-phosphate → myo_Inositol + Phosphate in the cytoplasm. myo inositol 1 phosphatase (EC 3.1.3.25), encoded by COBRAProtein376.
- D_Mannonate → 2 Dehydro 3 deoxy D gluconate + H2O in the cytoplasm. D mannonate hydrolyase (EC 4.2.1.8), encoded by COBRAProtein380.
- Ammonium ⇌ H + Ammonia in the cytoplasm. nh4 Dissociation, no gene assigned.
- H + Nicotinamide adenine dinucleotide reduced + O2 → Hydrogen_peroxide + Nicotinamide adenine dinucleotide in the cytoplasm. NADH oxidase H2O2 forming (EC 1.6.3.3), encoded by COBRAProtein400 or COBRAProtein399.
- 2 Ferrocytochrome_c + Hydrogen_peroxide + 2 H ⇌ 2 Ferricytochrome_c + 2 H2O in the cytoplasm. ferrocytochrome-c:hydrogen-peroxide oxidoreductase (EC 1.11.1.5), encoded by COBRAProtein126.
- Hydrogen_peroxide + H + Nicotinamide adenine dinucleotide reduced → 2 H2O + Nicotinamide adenine dinucleotide in the cytoplasm. NADH peroxidase (EC 1.11.1.1), encoded by COBRAProtein399.
- H2O + Diphosphate → H + 2 Phosphate in the cytoplasm. inorganic diphosphatase (EC 3.6.1.1), encoded by COBRAProtein463 or COBRAProtein462.
- Sedoheptulose 7 phosphate ⇌ D Glycero D manno heptose 7 phosphate in the cytoplasm. sedoheptulose 7 phosphate isomerase (EC 5.3.1.28), encoded by COBRAProtein514.
- 2 H + 2 Superoxide anion → Hydrogen_peroxide + O2 in the cytoplasm. superoxide dismutase (EC 1.15.1.1), encoded by COBRAProtein524.
- Acetyl_CoA + Spermidine → N1_Acetylspermidine + Coenzyme_A + H in the cytoplasm. Spermidine acetyltransferase (EC 2.3.1.57), encoded by COBRAProtein525.
- Acetyl_CoA + Spermidine → N8_Acetylspermidine + Coenzyme_A + H in the cytoplasm. Spermidine acetyltransferase N8 (EC 2.3.1.57), encoded by COBRAProtein525.
- H + Nicotinamide adenine dinucleotide phosphate reduced + Oxidized_thioredoxin → Nicotinamide adenine dinucleotide phosphate + Reduced_thioredoxin in the cytoplasm. thioredoxin reductase NADPH (EC 1.8.1.9), encoded by COBRAProtein543 or COBRAProtein542.
- H2O + 2 Nicotinamide adenine dinucleotide + UDPglucose ⇌ 3 H + 2 Nicotinamide adenine dinucleotide reduced + UDP D glucuronate in the cytoplasm. UDPglucose 6 dehydrogenase (EC 1.1.1.22), encoded by COBRAProtein568.
- H2O + Leucylleucine ⇌ 2 L_Leucine in the cytoplasm. hydrolysis of Leucylleucine in the small intestine for cellular uptake (EC 3.4.11.1), encoded by COBRAProtein587.
- H + Pyridoxine phosphate + Selenocysteine → L_Alanine + Pyridoxal phosphate + Selenide in the cytoplasm. Selenocysteine reductase (EC 4.4.1.16), encoded by COBRAProtein595.
- 2(dash) 3(dash) Cyclic AMP + H2O ⇌ 3(dash)-AMP + H in the cytoplasm. 2',3'-Cyclic AMP 3'-nucleotidohydrolase (EC 3.1.4.16), encoded by COBRAProtein601.
- 2(dash) 3(dash) Cyclic UMP + H2O ⇌ 3(dash)-UMP + H in the cytoplasm. 2',3'-Cyclic UMP 3'-nucleotidohydrolase (EC 3.1.4.16), encoded by COBRAProtein601.
- 2(dash) 3(dash) Cyclic CMP + H2O ⇌ 3(dash)-CMP + H in the cytoplasm. 2',3'-Cyclic CMP 3'-nucleotidohydrolase (EC 3.1.4.16), encoded by COBRAProtein601.
- 2(dash) 3(dash) Cyclic GMP + H2O ⇌ 3(dash)-GMP + H in the cytoplasm. 2',3'-Cyclic GMP 3'-nucleotidohydrolase (EC 3.1.4.16), encoded by COBRAProtein601.
- L_Cysteine + [2Fe-1S] desulfurated iron-sulfur cluster → L_Alanine + [2Fe-2S] iron-sulfur cluster in the cytoplasm. cysteine desulfurase (EC 2.8.1.7), encoded by COBRAProtein604 or COBRAProtein605 or COBRAProtein595.
- L Alanyl tRNA Ala + Undecaprenyl-diphospho-N-acetylmuramoyl-(N-acetylglucosamine)-L-alanyl-gamma-D-glutamyl-L-lysyl-D-alanyl-D-alanine ⇌ Undecaprenyl-diphospho-N-acetylmuramoyl-(N-acetylglucosamine)-L-alanyl-gamma-D-glutamyl-L-lysyl-(L-alanyl)-D-alanyl-D-alanine + tRNA Ala in the cytoplasm. L-alanyl-tRNA:undecaprenyl-diphospho-N-acetylmuramoyl-(N-acetylglucosamine)-L-alanyl-gamma-D-glutamyl-L-lysyl-D-alanyl-D-alanine N6-alanyltransferase (EC 2.3.2.10), encoded by COBRAProtein570.
- H2O + Isochorismate → 2,3-Dihydro-2,3-dihydroxybenzoate + Pyruvate in the cytoplasm. isochorismatase (EC 3.3.2.1), encoded by COBRAProtein609.
- 4-Coumarate + H → 4-vinyl p-coumaric acid + CO2 in the cytoplasm. p-coumaric acid decarboxylase (EC 4.1.1.-), encoded by COBRAProtein451.
- MPT synthase small subunit MoaD + ATP + L_Cysteine + H2O → MPT synthase sulfurylated small subunit (MoaD-SH) + AMP + Diphosphate + L_Serine in the cytoplasm. cysteine desulfurase, encoded by (COBRAProtein606 and COBRAProtein604) or (COBRAProtein620 and COBRAProtein605).
- 3 Phospho D glyceroyl phosphate + H2O → 3 Phospho D glycerate + H + Phosphate in the cytoplasm. acylphosphatase (EC 3.6.1.7), encoded by COBRAProtein586.
- Choline + Nicotinamide adenine dinucleotide ⇌ Betaine aldehyde + H + Nicotinamide adenine dinucleotide reduced in the cytoplasm. Choline dehydrogenase (EC 1.1.99.1), encoded by COBRAProtein5 or COBRAProtein7.
- 4 Fe2 + 4 H + O2 → 4 Fe3 + 2 H2O in the cytoplasm. ferroxidase (EC 1.16.3.1), encoded by COBRAProtein644.
- 2 Oxidized ferredoxin + H + Nicotinamide adenine dinucleotide phosphate reduced ⇌ 2 Reduced ferredoxin + Nicotinamide adenine dinucleotide phosphate in the cytoplasm. Ferredoxin reductase (NADPH) (EC 1.8.1.2), encoded by COBRAProtein542.
- D-Galactarate → 5-Dehydro-4-deoxy-D-glucarate + H2O in the cytoplasm. galactarate hydro lyase 5 dehydro 4 deoxy D glucarate forming (EC 4.2.1.42), encoded by COBRAProtein532.
- H + Hydroxypyruvate ⇌ CO2 + Glycolaldehyde in the cytoplasm. hydroxypyruvate carboxy lyase glycolaldehyde forming (EC 4.1.1.40), encoded by COBRAProtein139.
- 2 H + 2 Nicotinamide adenine dinucleotide reduced + O2 → 2 H2O + 2 Nicotinamide adenine dinucleotide in the cytoplasm. NADH oxidase (H2O forming) (EC 1.6.3.3), encoded by COBRAProtein399.
- 2-Phosphoglycolate + H2O → Glycolate + Phosphate in the cytoplasm. phosphoglycolate phosphatase (EC 3.1.3.18), encoded by COBRAProtein656.
- ATP + alpha D Ribose 1 phosphate ⇌ ADP + H + D-Ribose 1,5-bisphosphate in the cytoplasm. ATP D ribose 5 phosphate 1 phosphotransferase (EC 2.7.4.23), encoded by COBRAProtein205.

Subsystem: Not in pathways